Reaction: D-Glyceraldehyde 3-phosphate + NAD+ + H2O <-> Glycerate 3-phosphate + NADH + H+ (SABIO-RK)

Thermoproteus tenax: glyceraldehyde-3-phosphate dehydrogenase (NADP+) (EC 1.2.1.9).
  H2O + D-Glyceraldehyde 3-phosphate + NAD+ => NADH + H+ + Glycerate 3-phosphate; rate law Competitive inhibition; recombinant; pH 7, 70 °C; concentration(unknown compound) 0.001 to 0.02 mg/ml, concentration(NAD+) 0.02 M, Ki(L-Glyceraldehyde 3-phosphate) 0.00013 M
Thermoproteus tenax: glyceraldehyde-3-phosphate dehydrogenase (NADP+) (EC 1.2.1.9), gapN (O57693). Source: NAD+-dependent glyceraldehyde-3-phosphate dehydrogenase from Thermoproteus tenax. The first identified archaeal member of the aldehyde dehydrogenase superfamily is a glycolytic enzyme with unusual regulatory properties (PMID 9497334).
  H2O + D-Glyceraldehyde 3-phosphate + NAD+ => NADH + H+ + Glycerate 3-phosphate; rate law Michaelis-Menten; recombinant; pH 7, 70 °C; concentration(unknown compound) 0.001 to 0.02 mg/ml, concentration(NAD+) 0.02 M, Km(D-Glyceraldehyde 3-phosphate) 5e-05 M
  NAD+ + D-Glyceraldehyde 3-phosphate + H2O => NADH + Glycerate 3-phosphate + H+
  D-Glyceraldehyde 3-phosphate + NAD+ + H2O => Glycerate 3-phosphate + NADH + H+; activated by AMP
  D-Glyceraldehyde 3-phosphate + NAD+ + H2O => NADH + Glycerate 3-phosphate + H+; activated by Glucose 1-phosphate; inhibited by NADPH